Organism: Oryza sativa

Steps in order:

Reaction 1: homoserine kinase
Reaction: homoserine + ATP => O-phospho-L-homoserine + ADP
Compartment: plastid stroma
Enzyme or catalyst: homoserine kinase (LOC_OS02G58510.1) [cytosol], homoserine kinase activity (EC 2.7.1.39)
Homoserine is converted to O-phospho-L-homoserine by enzymatic activity of homoserine kinase.
Where:
  homoserine = L-homoserine
  homoserine kinase (LOC_OS02G58510.1) = any of GHMP kinases ATP-binding protein (LOC_OS02G58510.1) (Os02g0831800)
Follows, from another pathway: homoserine dehydrogenase
Leads to: step 2
Leads on, in another pathway, to: cystathionine gamma-synthase

Reaction 2: threonine synthase
Reaction: O-phospho-L-homoserine + H2O => Pi + L-Thr
Compartment: cytosol
Enzyme or catalyst: threonine synthase, threonine synthase activity (EC 4.2.3.1)
O-phospho-L-homoserine is converted to L-threonine by enzymatic activity of threonine synthase.
Where:
  L-Thr = L-threonine zwitterion
  threonine synthase = any of threonine synthase (LOC_OS01G49890.1) (Os01g0693800), threonine synthase (LOC_OS05G47640.1) (Os05g0549700)

Participating genes (3): Os01g0693800, Os02g0831800, Os05g0549700

Pathway: Threonine biosynthesis from homoserine
Plant Reactome R-OSA-1119262; GO: L-threonine biosynthetic process (GO:0009088)

Part of: Amino acid biosynthesis

threonine biosynthesis from homoserine
Developed by Gramene.org